Reaction: Raffinose + H2O <=> D-Galactose + Sucrose
KEGG reaction R06070

[Equation]
Raffinose + H2O <=> D-Galactose + Sucrose

[Compounds]
  H2O (C00001, H2O)
  D-Galactose (C00124, C6H12O6)

[Enzymes]
  alpha-galactosidase (EC 3.2.1.22)

[Comment]
  Same as: R01103

[Cross-references]
  RHEA: 70278
